Organism: Homo sapiens
Source: OmniPath curated transcription factor targets

Targets, with the resources that list them (1):
- FASLG (Fas ligand): TRRUST; PMID 14563113

Transcription factor: PDCD11 (programmed cell death 11)
